Class: G protein-coupled receptor

Ligands:
Endogenous: calcitonin [CALCA] (agonist, full agonist; pEC50 8.9-11.3; human; PMID 15692146, 11023820, 11033437)
Endogenous: α-CGRP [CALCA] (agonist, full agonist; pEC50 8.7-10.8; human; PMID 15692146, 11023820, 14722252, 12565884, 26125036)
Endogenous: β-CGRP [CALCB] (agonist, full agonist; pEC50 9.2; human; PMID 15692146)
Endogenous: β-CGRP [CALCB] (agonist; human)
Endogenous: adrenomedullin [ADM] (agonist, full agonist; pEC50 6.5-8.4; human; PMID 15692146, 12565884)
Endogenous: adrenomedullin 2/intermedin [ADM2] (agonist, full agonist; pEC50 8.0; human; PMID 21658025)
Endogenous: amylin [IAPP] (agonist, full agonist; pEC50 9.0-9.7; human; PMID 24169554)
Approved drug: calcitonin (salmon) (agonist, full agonist; human)
Approved drug: calcitonin (salmon) (agonist, full agonist; pKi 9.0; rat; PMID 10385705)
Approved drug: pramlintide (agonist; pEC50 9.4-9.4; human; PMID 24169554)
Approved drug: rimegepant (antagonist; pKB 8.1; human; PMID 32973499)
Tyr0α-CGRP (human) (agonist, full agonist; pEC50 7.6-9.5; human; PMID 15692146, 14722252)
[125I]αCGRP (agonist; pKd 9.0-10.0; human)
[125I]amylin (agonist, full agonist; pKd 9.0-10.0; human)
[Cys(Et)2,7]α-CGRP (human) (agonist, full agonist; pEC50 7.8-8.4; human; PMID 15692146, 14722252)
amylin [Iapp|Iapp] (agonist, full agonist; pEC50 9.0-10.7; human; PMID 15692146, 14722252, 11033437, 24169554)
α-CGRP-(8-37) (human) (antagonist; pKB 6.6; human; PMID 15692146)
AC187 (antagonist; pKB 8.0; human; PMID 15692146)
calcitonin-(8-32) (salmon) (antagonist; pKB 7.8; human; PMID 15692146)
olcegepant (antagonist; pKB 7.5; human; PMID 16959943)

Rank order of potency: amylin ≥ α-CGRP, β-CGRP > adrenomedullin 2/intermedin ≥ calcitonin > adrenomedullin (Human)
Rank order of potency: amylin ≥ α-CGRP, β-CGRP > adrenomedullin 2/intermedin ≥ calcitonin > adrenomedullin (Mouse)
Rank order of potency: amylin ≥ α-CGRP, β-CGRP > adrenomedullin 2/intermedin ≥ calcitonin > adrenomedullin (Rat)

Target: AMY1 receptor
Family: Calcitonin receptors
Subunits: RAMP1|CT receptor